PHKB (phosphorylase kinase regulatory subunit beta)
Oryctolagus cuniculus, PhosphoSitePlus regulatory sites

Protein type: KINASE; Protein kinase, regulatory subunit
UniProt: P12798

Modified sites with a known effect (2):
- S12 phosphorylation: TGLMAEVsWKVLERR | function: molecular association, regulation; enzymatic activity, inhibited | protein binding: PHKG1 (induced) | PMID 17123541
- S27 phosphorylation: ARTKRSGsVYEPLKS | function: molecular association, regulation | note: Mutations of S12 and S27 increased Beta subunit self interactions. | PMID 17123541
